stress induction of hsp regulation
Signed pathway graph from BioCarta. Organism: Homo sapiens.
Genes (14): ACTA1, APAF1, BCL2, CASP3, CASP9, CYCS, DAXX, FAS, FASLG, HSPB1, IL1A, MAPKAPK2, MAPKAPK3, TNF

- HSP27/HSP27/HSP27/HSP27/HSP27/HSP27/HSP27/HSP27 activates or gives rise to (+) GSH; HSP27/HSP27
- HSP27/HSP27/HSP27/HSP27/HSP27/HSP27/HSP27/HSP27 inhibits (-) CYCS
- GSH promotes (+) degradation (process)
- response to stress activates or gives rise to (+) MAPKAPK2; MAPKAPK3; CYCS
- response to stress activates transcription of (+) ROS
- ROS promotes (+) degradation (process); necrosis (process)
- IL1A activates or gives rise to (+) MAPKAPK2; MAPKAPK3
- TNF activates or gives rise to (+) MAPKAPK2; MAPKAPK3
- MAPKAPK3 activates or gives rise to (+) HSP27/HSP27
- MAPKAPK2 activates or gives rise to (+) HSP27/HSP27
- HSP27/HSP27 promotes (+) cell survival (process)
- HSPB1 is released or formed from HSP27/HSP27
- HSP27/Actin is a complex of ACTA1, HSPB1
- BCL2 inhibits (-) CYCS
- CYCS activates or gives rise to (+) APAF-1/Caspase 9
- HSP27/HSP27/HSP27/HSP27/HSP27/HSP27/HSP27/HSP27/Cytochrome C is a complex of HSP27/HSP27/HSP27/HSP27/HSP27/HSP27/HSP27/HSP27, CYCS
- CASP3 activates or gives rise to (+) CASP3 0-0
- APAF-1/Caspase 9 is a complex of CASP9, APAF1
- APAF-1/Caspase 9 activates or gives rise to (+) CASP3 0-0
- CASP3 0-0 promotes (+) apoptosis (process)
- FAS L/FAS is a complex of FAS, FASLG
- FAS L/FAS/DAXX is a complex of HSP27/HSP27, DAXX, FAS L/FAS
- FAS L/FAS/DAXX promotes (+) apoptosis (process)